FOXJ1 (Homo sapiens): relations recorded in Comparative Toxicogenomics Database
Pathway Commons computed the links between genes from records about chemicals. Many just mean that two genes share a chemical or a treatment in the cited papers.

FOXJ1 has its expression controlled by BMI1 [PMID 35288261]; NOG [PMID 27188386].
FOXJ1 is affected by 17beta-estradiol [PMID 31614463]; CH-223191 [PMID 28655636]; Copper [PMID 24690739]; L-ascorbic acid [PMID 16443354]; N-methyl-4-phenylpyridinium [PMID 24810058]; N-nitrosodiethylamine [PMID 21527772]; acrylamide [PMID 32763439]; aflatoxin B1 [PMID 21641981, 30157460]; all-trans-retinoic acid [PMID 16443354]; aristolochic acid A [PMID 33212167]; benzo[a]pyrene [PMID 27901495, 30157460]; bisphenol A [PMID 19371625, 25181051, 29097150, 30816183, 34947998]; cadmium atom [PMID 33559965]; carmustine [PMID 15980968]; copper(II) sulfate [PMID 19549813]; diethylstilbestrol [PMID 19371625]; disulfiram [PMID 24690739]; dorsomorphin [PMID 27188386]; entinostat [PMID 26272509, 27188386]; fonofos [PMID 22847954]; genistein [PMID 16705744, 19371625, 32186404]; parathion [PMID 22847954]; poly(ethylene glycol) [PMID 24888373]; rotenone [PMID 29955902]; silicon dioxide [PMID 23806026, 25895662, 35288261].
FOXJ1 is affected by terbufos [PMID 22847954]; triclosan [PMID 30510588]; urethane [PMID 28818685]; valproic acid [PMID 17292431, 25979313, 29154799]; zearalenone [PMID 19371625]; zoledronic acid [PMID 24714768].